Drug: Simenepag (USAN/INN)
KEGG drug D09962

Properties:
* Formula: C23H29NO5S
* Exact mass: 431.1766
* Mol weight: 431.55

Efficacy:
* Antiglaucoma

Comment:
* Treatment of glaucoma, ocular hypertension
* Chemical structure group: DG02024

Cross-references:
* CAS: 910562-15-1
* PubChem: 135626686
* LigandBox: D09962
